RHEA:44612: 2-polyprenyl-6-hydroxyphenol methylase

Enzyme classification: EC 2.1.1.222, 2-polyprenyl-6-hydroxyphenol methylase
Equation: 3-(all-trans-decaprenyl)benzene-1,2-diol + S-adenosyl-L-methionine = 2-methoxy-6-(all-trans-decaprenyl)phenol + S-adenosyl-L-homocysteine + H(+)
Left side:
- 3-(all-trans-decaprenyl)benzene-1,2-diol: CHEBI:84518; formula C56H86O2, charge 0; SMILES CC(C)=CCC/C(C)=C/CC/C(C)=C/CC/C(C)=C/CC/C(C)=C/CC/C(C)=C/CC/C(C)=C/CC/C(C)=C/CC/C(C)=C/CC/C(C)=C/Cc1cccc(O)c1O
- S-adenosyl-L-methionine [S-adenosyl-L-methionine zwitterion]: CHEBI:59789; formula C15H23N6O5S, charge 1; SMILES C[S+](CC[C@H]([NH3+])C(=O)[O-])C[C@H]1O[C@@H](n2cnc3c(N)ncnc32)[C@H](O)[C@@H]1O
Right side:
- 2-methoxy-6-(all-trans-decaprenyl)phenol [2-decaprenyl-6-methoxyphenol]: CHEBI:50774; formula C57H88O2, charge 0; SMILES COc1cccc(C/C=C(\C)CC/C=C(\C)CC/C=C(\C)CC/C=C(\C)CC/C=C(\C)CC/C=C(\C)CC/C=C(\C)CC/C=C(\C)CC/C=C(\C)CCC=C(C)C)c1O
- S-adenosyl-L-homocysteine [S-adenosyl-L-homocysteine zwitterion]: CHEBI:57856; formula C14H20N6O5S, charge 0; SMILES Nc1ncnc2c1ncn2[C@@H]1O[C@H](CSCC[C@H]([NH3+])C(=O)[O-])[C@@H](O)[C@H]1O
- H(+) [hydron]: CHEBI:15378; formula H, charge 1; SMILES [H+]
Reaction SMILES (left to right): CC(C)=CCC/C(C)=C/CC/C(C)=C/CC/C(C)=C/CC/C(C)=C/CC/C(C)=C/CC/C(C)=C/CC/C(C)=C/CC/C(C)=C/CC/C(C)=C/CC1=CC=CC(O)=C1O.C[S+](CC[C@H]([NH3+])C(=O)[O-])C[C@H]1O[C@@H](N2C=NC3=C2N=CN=C3N)[C@H](O)[C@@H]1O>>COC1=CC=CC(C/C=C(\C)CC/C=C(\C)CC/C=C(\C)CC/C=C(\C)CC/C=C(\C)CC/C=C(\C)CC/C=C(\C)CC/C=C(\C)CC/C=C(\C)CCC=C(C)C)=C1O.NC1=NC=NC2=C1N=CN2[C@@H]1O[C@H](CSCC[C@H]([NH3+])C(=O)[O-])[C@@H](O)[C@H]1O.[H+]
Status: approved, chemically balanced.
Gene Ontology function: GO:0102208 2-polyprenyl-6-hydroxyphenol methylase activity
Cross-references: MetaCyc RXN-9233
Specific form of: a 3-(all-trans-polyprenyl)benzene-1,2-diol + S-adenosyl-L-methionine = a 2-methoxy-6-(all-trans-polyprenyl)phenol + S-adenosyl-L-homocysteine + H(+) (RHEA:31411)
